glcT regulon
Bacillus subtilis 168, CoryneRegNet 7

Regulator gene: BSU_13880, transcriptional antiterminator (BglG family)

Targets (1):
Operon starting at BSU_13890
  - ptsG (BSU_13890), phosphotransferase system (PTS) glucose-specific enzyme IICBA component: experimental (DBTBS), PMID 9765562
